Reaction: Ethyl 2-chloro-3-hydroxybutanoate (MNXM167715) + NADP(+) (MNXM5) = Ethyl 2-chloro-3-oxobutanoate (MNXM167716) + NADPH (MNXM738702)
Not balanced or not checked.
Compounds:
- Ethyl 2-chloro-3-hydroxybutanoate (MNXM167715; sabiorkM:23122)
- NADP(+) (MNXM5; chebi:58349), C21H25N7O17P3, charge -3, SMILES NC(=O)C1=CC=C[N+]([C@@H]2O[C@H](COP(=O)([O-])OP(=O)([O-])OC[C@H]3O[C@@H](N4C=NC5=C4N=CN=C5N)[C@H](OP(=O)([O-])[O-])[C@@H]3O)[C@@H](O)[C@H]2O)=C1
- Ethyl 2-chloro-3-oxobutanoate (MNXM167716; sabiorkM:23175), C6H9ClO3, charge 0, SMILES CCOC(=O)C(Cl)C(C)=O
- NADPH (MNXM738702; chebi:57783), C21H26N7O17P3, charge -4, SMILES NC(=O)C1=CN([C@@H]2O[C@H](COP(=O)([O-])OP(=O)([O-])OC[C@H]3O[C@@H](N4C=NC5=C4N=CN=C5N)[C@H](OP(=O)([O-])[O-])[C@@H]3O)[C@@H](O)[C@H]2O)C=CC1

The same reaction in each source database:
- SABIO-RK: H+ + NADPH + Ethyl 2-chloro-3-oxobutanoate = NADP+ + Ethyl 2-chloro-3-hydroxybutanoate

Names: carbonyl reductase (NADPH)
EC numbers: 1.1.1.184 (carbonyl reductase (NADPH))
Source identifiers: SABIO-RK 8058
MetaNetX MNXR133662
